# DNA recombination protein RmuC (rmuC, b3832, UniProt P0AG71)

Organism: Escherichia coli K-12 MG1655
General function: DNA recombination
Specific function: Involved in DNA recombination.

## Gene Ontology
Function: DNA recombination